MNXR193998: reaction in the MetaNetX namespace

Reaction: an apo-[c-type cytochrome] with reduced L-cysteine residues [side 1] = an apo-[c-type cytochrome] with reduced L-cysteine residues [side 2]
Mass and charge balanced. Transport between compartments.
Compounds:
- an apo-[c-type cytochrome] with reduced L-cysteine residues (MNXM167074; metacycM:Apocytochromes-c), C16H21N7O6S2*4, charge 0, SMILES [*]N[C@@H](CS)C(=O)N[C@@H]([*])C(=O)NC([*])C(=O)N[C@@H](CS)C(=O)N[C@@H](CC1=CNC=N1)C(=O)O[*]

The same reaction in each source database:
- MetaCyc TRANS-RXN-403: an apo-[c-type cytochrome] with reduced L-cysteine residues [inside] => an apo-[c-type cytochrome] with reduced L-cysteine residues [outside]
